Organism: Homo sapiens
Source: TCDB, family

Members (7):
CNTFR, EPOR, IL13RA1, IL2RB, IL4R, IL7R, PRLR

Category: Interleukin Receptor (ILR)